# References for The Gap Junction-forming Innexin (Innexin) Family (TC 1.A.25)

Abascal F. and Zardoya R. (2012). LRRC8 proteins share a common ancestor with pannexins, and may form hexameric channels involved in cell-cell communication. Bioessays. 34(7):551-60.
Abdo, R., A. Bholat, L. Jackson-Boeters, D. Johnston, S. Penuela, and Q. Zhang. (2023). Expression of pannexin1 in lung cancer brain metastasis and immune microenvironment. Clin Neuropathol. [Epub: Ahead of Print]
Ambrosi, C., O. Gassmann, J.N. Pranskevich, D. Boassa, A. Smock, J. Wang, G. Dahl, C. Steinem, and G.E. Sosinsky. (2010). Pannexin1 and Pannexin2 channels show quaternary similarities to connexons and different oligomerization numbers from each other. J. Biol. Chem. 285: 24420-24431.
Atanasova, K., J. Lee, J. Roberts, K. Lee, D.M. Ojcius, and &.#.2.1.4.;. Yilmaz. (2016). Nucleoside-Diphosphate-Kinase of P. gingivalis is Secreted from Epithelial Cells In the Absence of a Leader Sequence Through a Pannexin-1 Interactome. Sci Rep 6: 37643.
Bao, L., S. Samuels, S. Locovei, E.R. Macagno, K.J. Muller, and G. Dahl. (2007). Innexins form two types of channels. FEBS Lett. 581: 5703-5708.
Baranova, A., D. Ivanov, N. Petrash, A. Pestova, M. Skoblov, I. Kelmanson, D. Shagin, S. Nazarenko, E. Geraymovych, O. Litvin, A. Tiunova, T.L. Born, N. Usman, D. Staroverov, S. Lukyanov, and Y. Panchin. (2004). The mammalian pannexin family is homologous to the invertebrate innexin gap junction proteins. Genomics 83: 706-716.
Bargiotas, P., A. Krenz, S.G. Hormuzdi, D.A. Ridder, A. Herb, W. Barakat, S. Penuela, J. von Engelhardt, H. Monyer, and M. Schwaninger. (2011). Pannexins in ischemia-induced neurodegeneration. Proc. Natl. Acad. Sci. USA 108: 20772-20777.
Bauer, R., C. Lehmann, J. Martini, F. Eckardt, and M. Hoch. (2004). Gap junction channel protein innexin 2 is essential for epithelial morphogenesis in the Drosophila embryo. Mol. Biol. Cell 15: 2992-3004.
Bi, G., M. Su, N. Li, Y. Liang, S. Dang, J. Xu, M. Hu, J. Wang, M. Zou, Y. Deng, Q. Li, S. Huang, J. Li, J. Chai, K. He, Y.H. Chen, and J.M. Zhou. (2021). The ZAR1 resistosome is a calcium-permeable channel triggering plant immune signaling. Cell 184: 3528-3541.e12.
Blenski, M. and R.H. Kehlenbach. (2019). Targeting of LRRC59 to the Endoplasmic Reticulum and the Inner Nuclear Membrane. Int J Mol Sci 20:.
Bohrmann, J. and J. Zimmermann. (2008). Gap junctions in the ovary of Drosophila melanogaster: localization of innexins 1, 2, 3 and 4 and evidence for intercellular communication via innexin-2 containing channels. BMC Dev Biol 8: 111.
Boucher, J., C. Simonneau, G. Denet, J. Clarhaut, A.C. Balandre, M. Mesnil, L. Cronier, and A. Monvoisin. (2018). Pannexin-1 in Human Lymphatic Endothelial Cells Regulates Lymphangiogenesis. Int J Mol Sci 19:.
Boyce AK., Prager RT., Wicki-Stordeur LE. and Swayne LA. (201). Pore positioning: current concepts in Pannexin channel trafficking. Channels (Austin). 8(2):110-7.
Bunse, S., M. Schmidt, S. Hoffmann, K. Engelhardt, G. Zoidl, and R. Dermietzel. (2011). Single cysteines in the extracellular and transmembrane regions modulate pannexin 1 channel function. J. Membr. Biol. 244: 21-33.
Chen, B., C. Xie, T. Shi, S. Yue, W. Li, G. Huang, Y. Zhang, and W. Liu. (2023). Activation of Swell1 in microglia suppresses neuroinflammation and reduces brain damage in ischemic stroke. Neurobiol Dis 176: 105936.
Chen, Y.B., W. Xiao, M. Li, Y. Zhang, Y. Yang, J.S. Hu, and K.J. Luo. (2016). N-TERMINALLY ELONGATED SpliInx2 AND SpliInx3 REDUCE BACULOVIRUS-TRIGGERED APOPTOSIS VIA HEMICHANNEL CLOSURE. Arch Insect Biochem Physiol 92: 24-37.
Chou, A., A. Lee, K.J. Hendargo, V.S. Reddy, M.A. Shlykov, H. Kuppusamykrishnan, A. Medrano-Soto, and M.H. Saier, Jr. (2017). Characterization of the Tetraspan Junctional Complex (4JC) superfamily. Biochim. Biophys. Acta. Biomembr 1859: 402-414.
Chuang, C.F., M.K. VanHoven, R.D. Fetter, V.K. Verselis and C.I. Bargmann (2007). An Innexin-Dependent Cell Network Establishes Left-Right Neuronal Asymmetry in C. elegans. Cell 129: 787-799
Cibelli, A., P. Dohare, D.C. Spray, and E. Scemes. (2023). Differential activation of mouse and human Panx1 channel variants. PLoS One 18: e0295710.
Crocetti, L., M.P. Giovannoni, T.S. Pavlov, V. Ivanov, F. Melani, and G. Guerrini. (2025). Synthesis of 3-Carboxy-6-sulfamoylquinolones and Mefloquine-Based Compounds as Panx1 Blockers: Molecular Docking, Electrophysiological and Cell Culture Studies. Molecules 30:.
Curtin, K.D., Z. Zhang and R.J. Wyman (1999). Drosophila has several genes for gap junction proteins. Gene 232: 191-201.
Davis, B.K., H. Wen, and J.P. Ting. (2011). The inflammasome NLRs in immunity, inflammation, and associated diseases. Annu Rev Immunol 29: 707-735.
DeLalio, L.J., E. Masati, S. Mendu, C.A. Ruddiman, Y. Yang, S.R. Johnstone, J.A. Milstein, T.C.S. Keller, 4th, R.B. Weaver, N.A. Guagliardo, A.K. Best, K.S. Ravichandran, D.A. Bayliss, M.L.S. Sequeira-Lopez, S.N. Sonkusare, X.H. Shu, B. Desai, P.Q. Barrett, T.H. Le, R.A. Gomez, and B.E. Isakson. (2020). PANNEXIN 1 CHANNELS IN RENIN-EXPRESSING CELLS INFLUENCE RENIN SECRETION AND BLOOD PRESSURE HOMEOSTASIS. Kidney Int. [Epub: Ahead of Print]
Deneka, D., M. Sawicka, A.K.M. Lam, C. Paulino, and R. Dutzler. (2018). Structure of a volume-regulated anion channel of the LRRC8 family. Nature. [Epub: Ahead of Print]
Deneka, D., S. Rutz, C.A.J. Hutter, M.A. Seeger, M. Sawicka, and R. Dutzler. (2021). Allosteric modulation of LRRC8 channels by targeting their cytoplasmic domains. Nat Commun 12: 5435.
Deng, Z., Z. He, G. Maksaev, R.M. Bitter, M. Rau, J.A.J. Fitzpatrick, and P. Yuan. (2020). Cryo-EM structures of the ATP release channel pannexin 1. Nat Struct Mol Biol 27: 373-381.
Firme, C.P., 3rd, R.G. Natan, N. Yazdani, E.R. Macagno, and M.W. Baker. (2012). Ectopic expression of select innexins in individual central neurons couples them to pre-existing neuronal or glial networks that express the same innexin. J. Neurosci. 32: 14265-14270.
Förderer, A., E. Li, A.W. Lawson, Y.N. Deng, Y. Sun, E. Logemann, X. Zhang, J. Wen, Z. Han, J. Chang, Y. Chen, P. Schulze-Lefert, and J. Chai. (2022). A wheat resistosome defines common principles of immune receptor channels. Nature 610: 532-539.
Ganfornina, M.D., D. Sanchez, M. Herrera and M.J. Bastiani (1999). Developmental expression and molecular characterization of two gap junction channel proteins during embryogenesis in the grasshopper Schistocerca americana. Dev. Genet. 24: 137-150.
García-Rojas, F., C. Flores-Muñoz, O. Santander, P. Solis, A.D. Martínez, &.#.1.9.3.;.O. Ardiles, and M. Fuenzalida. (2023). Pannexin-1 Modulates Inhibitory Transmission and Hippocampal Synaptic Plasticity. Biomolecules 13:.
Gómez, G.I., T.F. Alvear, D.A. Roa, A. Farias-Pasten, S.A. Vergara, L.A. Mellado, C.J. Martinez-Araya, J. Prieto-Villalobos, C. García-Rodríguez, N. Sánchez, J.C. Sáez, F.C. Ortíz, and J.A. Orellana. (2024). Cx43 hemichannels and panx1 channels contribute to ethanol-induced astrocyte dysfunction and damage. Biol Res 57: 15.
Gunasekar, S.K., L. Xie, and R. Sah. (2019). SWELL signalling in adipocytes: can fat ''feel'' fat? Adipocyte 8: 223-228.
He, Z., Y. Zhao, M.J. Rau, J.A.J. Fitzpatrick, R. Sah, H. Hu, and P. Yuan. (2023). Structural and functional analysis of human pannexin 2 channel. Nat Commun 14: 1712.
Hua, V.B., A.B. Chang, J.H. Tchieu, P.A. Nielsen, and M.H. Saier, Jr. (2003). Sequence and phylogenetic analysis of 4 TMS junctional proteins: Connexins, innexins, claudins and occludins. J. Mem. Biol. 194: 59-76.
Huang, Y.A. and S.D. Roper. (2010). Intracellular Ca2+ and TRPM5-mediated membrane depolarization produce ATP secretion from taste receptor cells. J. Physiol. 588: 2343-2350.
Kandarian, B., J. Sethi, A. Wu, M. Baker, N. Yazdani, E. Kym, A. Sanchez, L. Edsall, T. Gaasterland, and E. Macagno. (2012). The medicinal leech genome encodes 21 innexin genes: different combinations are expressed by identified central neurons. Dev Genes Evol 222: 29-44.
Karatas, H., S.E. Erdener, Y. Gursoy-Ozdemir, S. Lule, E. Eren-Koçak, Z.D. Sen, and T. Dalkara. (2013). Spreading depression triggers headache by activating neuronal Panx1 channels. Science 339: 1092-1095.
Kasuya, G., T. Nakane, T. Yokoyama, Y. Jia, M. Inoue, K. Watanabe, R. Nakamura, T. Nishizawa, T. Kusakizako, A. Tsutsumi, H. Yanagisawa, N. Dohmae, M. Hattori, H. Ichijo, Z. Yan, M. Kikkawa, M. Shirouzu, R. Ishitani, and O. Nureki. (2018). Cryo-EM structures of the human volume-regulated anion channel LRRC8. Nat Struct Mol Biol 25: 797-804.
Kienitz, M.C., K. Bender, R. Dermietzel, L. Pott, and G. Zoidl. (2011). Pannexin 1 constitutes the large conductance cation channel of cardiac myocytes. J. Biol. Chem. 286: 290-298.
Landesman, Y., T.W. White, T.A. Starich, J.E. Shaw, D.A. Goodenough and D.L. Paul (1999). Innexin-3 forms connexin-like intercellular channels. J. Cell Sci. 112: 2391-2396.
Lee, S.C., V. Arya, X. Yang, D.A. Volpe, and L. Zhang. (2017). Evaluation of transporters in drug development: Current status and contemporary issues. Adv Drug Deliv Rev 116: 100-118.
Lemes, J.B.P., K.F. Malange, N.S. Carvalho, A.F. Neves, M. Urban-Maldonado, P.R.G. Kempe, C.M. Nishijima, C.C. Fagundes, C.M.D.C. Lotufo, S.O. Suadicani, and C.A. Parada. (2024). Blocking Pannexin 1 Channels Alleviates Peripheral Inflammatory Pain but not Paclitaxel-Induced Neuropathy. J Integr Neurosci 23: 64.
Llobet, E., J.M. Tomás, and J.A. Bengoechea. (2008). Capsule polysaccharide is a bacterial decoy for antimicrobial peptides. Microbiology 154: 3877-3886.
Locovei, S., E. Scemes, F. Qiu, D.C. Spray, and G. Dahl. (2007). Pannexin1 is part of the pore forming unit of the P2X(7) receptor death complex. FEBS Lett. 581: 483-488.
Maes, M., M.R. McGill, T.C. da Silva, C. Abels, M. Lebofsky, J.L. Weemhoff, T. Tiburcio, I. Veloso Alves Pereira, J. Willebrords, S. Crespo Yanguas, A. Farhood, A. Beschin, J.A. Van Ginderachter, S. Penuela, H. Jaeschke, B. Cogliati, and M. Vinken. (2017). Inhibition of pannexin1 channels alleviates acetaminophen-induced hepatotoxicity. Arch Toxicol 91: 2245-2261.
Metz, L.M. and M. Elvers. (2022). Pannexin-1 Activation by Phosphorylation Is Crucial for Platelet Aggregation and Thrombus Formation. Int J Mol Sci 23:.
Michalski, K., J.L. Syrjanen, E. Henze, J. Kumpf, H. Furukawa, and T. Kawate. (2020). The cryo-EM structure of a pannexin 1 reveals unique motifs for ion selection and inhibition. Elife 9:. [Epub: Ahead of Print]
Mim, C., G. Perkins, and G. Dahl. (2021). Structure versus function: Are new conformations of pannexin 1 yet to be resolved? J Gen Physiol 153:.
Mukai, M., H. Kato, S. Hira, K. Nakamura, H. Kita, and S. Kobayashi. (2011). Innexin2 gap junctions in somatic support cells are required for cyst formation and for egg chamber formation in Drosophila. Mech Dev 128: 510-523.
Navis, K.E., C.Y. Fan, T. Trang, R.J. Thompson, and D.J. Derksen. (2020). Pannexin 1 Channels as a Therapeutic Target: Structure, Inhibition, and Outlook. ACS Chem Neurosci. [Epub: Ahead of Print]
Neves, J.H., P. Rezende-Teixeira, N.B. Palomino, and G.M. Machado-Santelli. (2021). Molecular and morphological approach to study the innexin gap junctions in. Open Biol 11: 210224.
Obot, P., A. Cibelli, J. Pan, L. Velíšek, J. Velíšková, and E. Scemes. (2024). Pannexin1 Mediates Early-Life Seizure-Induced Social Behavior Deficits. ASN Neuro 16: 2371164.
Ohbuchi, T. and H. Suzuki. (2018). Synchronized roles of pannexin and connexin in nasal mucosal epithelia. Eur Arch Otorhinolaryngol. [Epub: Ahead of Print]
Ohbuchi, T., F. Takenaga, N. Hohchi, T. Wakasugi, Y. Ueta, and H. Suzuki. (2014). Possible contribution of pannexin-1 to ATP release in human upper airway epithelia. Physiol Rep 2: e00227.
Oshima, A., K. Tani, and Y. Fujiyoshi. (2016). Atomic structure of the innexin-6 gap junction channel determined by cryo-EM. Nat Commun 7: 13681.
Oshima, A., T. Matsuzawa, K. Murata, K. Tani, and Y. Fujiyoshi. (2016). Hexadecameric structure of an invertebrate gap junction channel. J. Mol. Biol. [Epub: Ahead of Print]
Oviedo, N.J., and M. Levin. (2007). Gap junctions provide new links in left-right patterning. Cell. 129: 787-799.
Pehlivan, D., E. Karaca, H. Aydin, C.R. Beck, T. Gambin, D.M. Muzny, B. Bilge Geckinli, A. Karaman, S.N. Jhangiani, , R.A. Gibbs, and J.R. Lupski. (2014). Whole-exome sequencing links TMCO1 defect syndrome with cerebro-facio-thoracic dysplasia. Eur J Hum Genet 22: 1145-1148.
Penuela, S., R. Bhalla, X.Q. Gong, K.N. Cowan, S.J. Celetti, B.J. Cowan, D. Bai, Q. Shao, and D.W. Laird. (2007). Pannexin 1 and pannexin 3 are glycoproteins that exhibit many distinct characteristics from the connexin family of gap junction proteins. J. Cell Sci. 120: 3772-3783.
Purohit, R. and A.K. Bera. (2021). Mutational effects of Pannexin 1 R217H depend on the carboxyl-terminus. Biochem. Biophys. Res. Commun. 548: 143-147.
Ruan, Z., I.J. Orozco, J. Du, and W. Lü. (2020). Structures of human pannexin 1 reveal ion pathways and mechanism of gating. Nature. [Epub: Ahead of Print]
Sangaletti, R., G. Dahl, and L. Bianchi. (2014). Mechanosensitive unpaired innexin channels in C. elegans touch neurons. Am. J. Physiol. Cell Physiol. 307: C966-977.
Santavanond, J.P., Y.H. Chiu, R. Tixeira, Z. Liu, J.K.Y. Yap, K.W. Chen, C.L. Li, Y.R. Lu, J. Roncero-Carol, E. Hoijman, S.F. Rutter, B. Shi, G.F. Ryan, A.L. Hodge, S. Caruso, A.A. Baxter, D.C. Ozkocak, C. Johnson, Z.I. Day, A.J. Mayfosh, M.D. Hulett, T.K. Phan, G.K. Atkin-Smith, and I.K.H. Poon. (2024). The small molecule raptinal can simultaneously induce apoptosis and inhibit PANX1 activity. Cell Death Dis 15: 123.
Scemes, E. (2012). Nature of plasmalemmal functional "hemichannels". Biochim. Biophys. Acta. 1818: 1880-1883.
Shestopalov, V.I. and Y. Panchin. (2008). Pannexins and gap junction protein diversity. Cell Mol Life Sci 65: 376-394.
Silverman, W., S. Locovei, and G. Dahl. (2008). Probenecid, a gout remedy, inhibits pannexin 1 channels. Am. J. Physiol. Cell Physiol. 295: C761-767.
Spagnol G., Sorgen PL. and Spray DC. (201). Structural order in Pannexin 1 cytoplasmic domains. Channels (Austin). 8(2):157-66.
Su, L., J. Zhang, J. Wang, X. Wang, E. Cao, C. Yang, Q. Sun, R. Sivakumar, and Z. Peng. (2023). Pannexin 1 targets mitophagy to mediate renal ischemia/reperfusion injury. Commun Biol 6: 889.
Suadicani, S.O., R. Iglesias, J. Wang, G. Dahl, D.C. Spray, and E. Scemes. (2012). ATP signaling is deficient in cultured Pannexin1-null mouse astrocytes. Glia 60: 1106-1116.
Suarez-Berumen, K., H. Collins-Hooper, A. Gromova, R. Meech, A. Sacco, P.R. Dash, R. Mitchell, V.I. Shestopalov, T.E. Woolley, S. Vaiyapuri, K. Patel, and H.P. Makarenkova. (2021). Pannexin 1 Regulates Skeletal Muscle Regeneration by Promoting Bleb-Based Myoblast Migration and Fusion Through a Novel Lipid Based Signaling Mechanism. Front Cell Dev Biol 9: 736813.
Suzuki-Kerr, H., K.L. Walker, M.H. Han, J.C. Lim, and P.J. Donaldson. (2022). Hyposmotic stress causes ATP release in a discrete zone within the outer cortex of rat lens. Mol Vis 28: 245-256.
Thöne, F.M.B., M.M. Polovitskaya, and T.J. Jentsch. (2025). LRRC8/VRAC chloride and metabolite channels in signaling and volume regulation. Trends. Biochem. Sci. [Epub: Ahead of Print]
Tichauer, J.E. and M. Rovegno. (2025). Role of astrocytes connexins - pannexins in acute brain injury. Neurotherapeutics 22: e00523.
Timonina, K., A. Kotova, and G. Zoidl. (2020). Role of an Aromatic-Aromatic Interaction in the Assembly and Trafficking of the Zebrafish Panx1a Membrane Channel. Biomolecules 10:.
Tsuyama, T., R. Teramura, K. Mitsuoka, J.I. Kishikawa, and K. Yokoyama. (2025). Cryo-EM structure of the human Pannexin-3 channel. Biochem. Biophys. Res. Commun. 745: 151227.
Ullrich, F., S.M. Reincke, F.K. Voss, T. Stauber, and T.J. Jentsch. (2016). Inactivation and Anion Selectivity of Volume-Regulated VRAC Channels Depend on Carboxy-Terminal Residues of the First Extracellular Loop. J. Biol. Chem. [Epub: Ahead of Print]
Voss, F.K., F. Ullrich, J. Münch, K. Lazarow, D. Lutter, N. Mah, M.A. Andrade-Navarro, J.P. von Kries, T. Stauber, and T.J. Jentsch. (2014). Identification of LRRC8 heteromers as an essential component of the volume-regulated anion channel VRAC. Science 344: 634-638.
Wang, Q. and S. Liu. (2021). Analysis of Hemichannels and Gap Junctions: Application and Extension of the Passive Transmembrane Ion Transport Model. Front Cell Neurosci 15: 596953.
White, T.W. and D.L. Paul (1999). Genetic diseases and gene knockouts reveal diverse connexin functions. Annu. Rev. Physiol. 61: 283-310.
Willebrords, J., M. Maes, I.V.A. Pereira, T.C. da Silva, V.M. Govoni, V.V. Lopes, S. Crespo Yanguas, V.I. Shestopalov, M.S. Nogueira, I.A. de Castro, A. Farhood, I. Mannaerts, L. van Grunsven, J. Akakpo, M. Lebofsky, H. Jaeschke, B. Cogliati, and M. Vinken. (2018). Protective effect of genetic deletion of pannexin1 in experimental mouse models of acute and chronic liver disease. Biochim. Biophys. Acta. 1864: 819-830.
Yamada, T. and K. Strange. (2018). Intracellular and extracellular loops of LRRC8 are essential for volume-regulated anion channel function. J Gen Physiol. [Epub: Ahead of Print]
Yen, M.R. and M.H. Saier, Jr. (2007). Gap junctional proteins of animals: the innexin/pannexin superfamily. Prog Biophys Mol Biol 94: 5-14.
Yorgan, T.A., S. Peters, M. Amling, and T. Schinke. (2019). Osteoblast-specific expression of Panx3 is dispensable for postnatal bone remodeling. Bone 127: 155-163.
Zhang, H., S. Wang, Z. Zhang, M. Hou, C. Du, Z. Zhao, H. Vogel, Z. Li, K. Yan, X. Zhang, J. Lu, Y. Liang, S. Yuan, D. Wang, and H. Zhang. (2023). Cryo-EM structure of human heptameric pannexin 2 channel. Nat Commun 14: 1118.
Zhen, Y., V. Sørensen, C.S. Skjerpen, E.M. Haugsten, Y. Jin, S. Wälchli, S. Olsnes, and A. Wiedlocha. (2012). Nuclear import of exogenous FGF1 requires the ER-protein LRRC59 and the importins Kpnα1 and Kpnβ1. Traffic 13: 650-664.
Zhou, J., R. Mao, M. Wang, R. Long, L. Gao, X. Wang, L. Jin, and L. Zhu. (2024). A novel heterozygous missense variant of PANX1 causes human oocyte death and female infertility. J Ovarian Res 17: 180.
Zhou, P., M.M. Polovitskaya, and T.J. Jentsch. (2018). LRRC8 amino-termini influence pore properties and gating of volume-regulated VRAC anion channels. J. Biol. Chem. [Epub: Ahead of Print]